Type: small molecule
Organism: Homo sapiens

Curated causal relations that act on it:
TPO (Thyroid peroxidase) up-regulates the quantity of [this small molecule] by chemical modification.
  Evidence (PMID 28153798; Homo sapiens): The synthesis of T3 and T4 is achieved through the transfer of an iodophenoxyl group from a MIT or DIT residue called a "donor" onto a DIT residue called an "acceptor". TPO seems to be primarily responsible for catalyzing the oxidations of iodotyrosines.

3,5-diiodo-L-tyrosine (small molecule) up-regulates the quantity of [this small molecule] as its precursor.
  Evidence (PMID 28153798; Homo sapiens): The synthesis of T3 and T4 is achieved through the transfer of an iodophenoxyl group from a MIT or DIT residue called a "donor" onto a DIT residue called an "acceptor". TPO seems to be primarily responsible for catalyzing the oxidations of iodotyrosines.

DIO (protein family: DIO1, DIO3, DIO2) down-regulates the quantity of [this small molecule] by chemical modification.
  Evidence (PMID 34674502; Homo sapiens): Thyroid hormone (TH) deiodinases play a pivotal role in the functional diversification of TH signaling. They are involved in development, growth, and metabolic processes, and act in a cell-specific manner in the fine regulation of TH homeostasis. TH deiodinases catalyze activation and inactivation of THs through the removal of one iodine atom in the outer or inner ring of the TH molecule.

DIO1 (Type I iodothyronine deiodinase) down-regulates the quantity of [this small molecule] by chemical modification.
  Evidence (PMID 1400883; Homo sapiens): The type I 5' iodothyronine deiodinase (5' DI) catalyzes the deiodination of T4 to the biologically active hormone T3 and accounts for a significant fraction of its production.

DIO2 (Type II iodothyronine deiodinase) down-regulates the quantity of [this small molecule] by chemical modification.
  Evidence (PMID 8755651; Homo sapiens): Type II iodothyronine deiodinase (DII), which catalyzes deiodination of thyroxine (T4) exclusively on the outer ring (5'-position) to yield T4

DIO3 (Thyroxine 5-deiodinase) down-regulates the quantity of [this small molecule] by chemical modification.
  Evidence (PMID 12746313; Homo sapiens): Human type III iodothyronine deiodinase (D3) catalyzes the conversion of T(4) to rT(3) and of T(3) to 3, 3'-diiodothyronine (T2) by inner-ring deiodination. Like types I and II iodothyronine deiodinases, D3 protein contains selenocysteine (SeC) in the highly conserved core catalytic center at amino acid position 144.

SLC16A2 (Monocarboxylate transporter 8) down-regulates the quantity of [this small molecule] by relocalization.
  Evidence (PMID 28153798; Homo sapiens): T4 and T3 are released from the thyroid cell through transporters present at the basolateral plasma membrane of thyrocytes (Fig. 1). The most important transporter known to be responsible for thyroid hormone transport is the SLC16A2 monocarboxylate transporter 8 (MCT8), which can promote both uptake and efflux of TH and is involved in the release of TH from the thyroid gland.

Regulated entity: L-thyroxine
Identifier: CHEBI:18332